EC 1.14.14.70: ent-sandaracopimaradiene 3-hydroxylase (BRENDA)
BRENDA pathways: diterpene phytoalexins precursors biosynthesis
MetaCyc pathways: oryzalexin D and E biosynthesis

Protein in Oryza sativa: studied in [Wang 2012, Wu 2013]
Natural substrates and products in Oryza sativa: ent-cassadiene + [reduced NADPH-hemoprotein reductase] + O2 -> 3alpha-hydroxy-ent-cassadiene + [oxidized NADPH-hemoprotein reductase] + H2O [Wang 2012]; ent-kaurene + [reduced NADPH-hemoprotein reductase] + O2 -> 3alpha-hydroxy-ent-kaurene + [oxidized NADPH-hemoprotein reductase] + H2O [Wang 2012]; ent-sandaracopimaradiene + NADPH + H+ + O2 -> ent-sandaracopimaradien-3beta-ol + NADP+ + H2O [Wang 2012, Wu 2013]
Substrates and products in Oryza sativa: 7beta-hydroxy-ent-sandaracopimaradiene + [reduced NADPH-hemoprotein reductase] + O2 -> oryzalexin D + [oxidized NADPH-hemoprotein reductase] + H2O (poor reaction) [Wu 2013]
Cofactors in Oryza sativa: NADPH [Wang 2012, Wu 2013]
KM in Oryza sativa: 0.002 mM for ent-cassadiene (pH and temperature not specified in the publication) [Wang 2012]; 0.0023 mM for ent-sandaracopimaradiene (pH and temperature not specified in the publication) [Wang 2012]; 0.007 mM for ent-kaurene (pH and temperature not specified in the publication) [Wang 2012]
kcat in Oryza sativa: 0.013 s-1 for ent-sandaracopimaradiene (pH and temperature not specified in the publication) [Wang 2012]; 0.017 s-1 for ent-cassadiene (pH and temperature not specified in the publication) [Wang 2012]; 0.022 s-1 for ent-kaurene (pH and temperature not specified in the publication) [Wang 2012]
kcat/KM in Oryza sativa: 3 mM-1 s-1 for ent-kaurene (pH and temperature not specified in the publication) [Wang 2012]; 6 mM-1 s-1 for ent-sandaracopimaradiene (pH and temperature not specified in the publication) [Wang 2012]; 9 mM-1 s-1 for ent-cassadiene (pH and temperature not specified in the publication) [Wang 2012]
Cloning in Oryza sativa: expressed in Escherichia coli strain C41 [Wang 2012]; expressed in Escherichia coli C41 cells [Wu 2013]
Names used in Oryza sativa: CYP701A8 [Wang 2012, Wu 2013]; KOL4 [Wang 2012]

References:
[Wang 2012] Wang, Q.; Hillwig, M.L.; Wu, Y.; Peters, R.J. CYP701A8: a rice ent-kaurene oxidase paralog diverted to more specialized diterpenoid metabolism (2012), Plant Physiol., 158, 1418-1425.
[Wu 2013] Wu, Y.; Wang, Q.; Hillwig, M.; Peters, R. Picking sides: Distinct roles for CYP76M6 and CYP76M8 in rice oryzalexin biosynthesis (2013), Biochem. J., 454, 209-216.